Ms4a3 (MGI:MGI:2158468)
GO-CAM causal activity model. Organism: Mus musculus.

Annotated activities:
- Ms4a3 has protein binding; input Cdkn3 [physical interaction: PMID 15704002]
Other statements:
- Ms4a3 (located in cytoplasm (part of hematopoietic cell)) [direct assay: PMID 15704002]
- Ms4a3 (located in membrane) [author statement supported by traceable reference: PMID 11488981]